Pathway: fatty acid biosynthesis
Organism: Bacillus pumilus (strain SAFR-032)

Class: Lipid metabolism

Member: Acyl carrier protein, gene acpP (BPUM_1491), UniProt A8FD57
  Location: Cytoplasm
  Function: Carrier of the growing fatty acid chain in fatty acid biosynthesis.
  Evidence for the pathway: by sequence model
Member: Beta-ketoacyl-[acyl-carrier-protein] synthase III, gene fabH (BPUM_1057), UniProt A8FBX4, EC 2.3.1.180
  malonyl-[ACP] + acetyl-CoA + H(+) = 3-oxobutanoyl-[ACP] + CO2 + CoA [RHEA:12080]
  Location: Cytoplasm
  Function: Catalyzes the condensation reaction of fatty acid synthesis by the addition to an acyl acceptor of two carbons from malonyl-ACP. Catalyzes the first condensation reaction which initiates fatty acid synthesis and may therefore play a role in governing the total rate of fatty acid production. Possesses both acetoacetyl-ACP synthase and acetyl transacylase activities. Its substrate specificity determines the biosynthesis of branched-chain and/or straight-chain of fatty acids.
  Evidence for the pathway: by sequence model
